HMMR (hyaluronan-mediated motility receptor (RHAMM))
Signalling relations curated in SPIKE. Organism: Homo sapiens.

- Upstream: TPX2 regulates (effect not stated) HMMR by physical interaction [Maxwell 2005, PMID 15705883]